Organism: Bacillus pumilus SAFR-032
Source: RegPrecise 3
Regulator type: Transcription factor
Regulation mode: repressor
Size: 6 genes in 4 operons
Method: comparative genomics reconstruction; positions are relative to the first gene's start codon

Regulated operons:
Operon catE-ribB-ribD
  Sites: AATTACTTGAAATAAGT at -127 (score 4.3); AGTTACTAAAAGTAACA at -90 (score 4.8)
  catE (BPUM_3530): Catechol-2,3-dioxygenase subunit
  ribB (BPUM_3531): GTP cyclohydrolase II( EC 3.5.4.25 )
  ribD (BPUM_3532): Diaminohydroxyphosphoribosylaminopyrimidine deaminase (EC 3.5.4.26) / 5-amino-6-(5-phosphoribosylamino)uracil reductase (EC 1.1.1.193)
Operon yodC
  Site: AGTTACAATAAGTAAGT at -75 (score 5.5)
  yodC (BPUM_1876): Putative NAD(P)H nitroreductase
Operon yodB
  Site: ACTTACTTATTGTAACT at -81 (score 5.5)
  yodB (BPUM_1875): Transcriptional regulator of oxidative stress, HxlR family
Operon spxA
  Site: ACTTACTTTTTTATAGT at -106 (score 4.6)
  spxA (BPUM_1077): RNA polymerase-binding transcriptional regulator of oxidative stress response

Regulon: YodB/CatR regulon
Biological process: Oxidative stress response
Effector: Diamide; Quinone
Regulator family: HxlR
Regulator locus tag: BPUM_3039, BPUM_1875
Regulog: YodB/CatR - Bacillales
